Gliotoxin
Mus musculus, Comparative Toxicogenomics Database, MeSH D005912

Gliotoxin results in decreased expression of mRNA:
- Hif1a (PMID 20432243)

Interactions in context:
- Gliotoxin inhibits the reaction [Acetaminophen results in increased activity of HRAS protein] (PMID 19739265)

Effects on cell and tissue processes:
- Gliotoxin results in increased apoptotic DNA fragmentation, in Macrophages (PMID 1696946)
- Gliotoxin results in increased apoptotic DNA fragmentation, in T-Lymphocytes (PMID 1696946)
- Zinc inhibits the reaction [Gliotoxin results in increased apoptotic DNA fragmentation], in T-Lymphocytes (PMID 1696946)
- Gliotoxin results in increased apoptotic process, in Macrophages (PMID 1696946)
- Gliotoxin results in increased apoptotic process, in T-Lymphocytes (PMID 1696946)
- Zinc inhibits the reaction [Gliotoxin results in increased apoptotic process], in T-Lymphocytes (PMID 1696946)
